HIST2H2AB: innate immunity interactions
Curated in InnateDB. Organism: Homo sapiens.

RNF2 (RING1B) physically associates with HIST2H2AB (physical association). anti bait coimmunoprecipitation, epithelial cell, prostate gland, PMID 24457600
SUZ12 physically associates with HIST2H2AB (physical association). anti bait coimmunoprecipitation, epithelial cell, prostate gland, PMID 24457600